Reaction: Paragloboside (MNXM1089017) + UDP-N-acetyl-alpha-D-glucosamine (MNXM1104529) = UDP (MNXM1102128) + NLc5Cer (MNXM1103418)
Not balanced or not checked.
Compounds:
- Paragloboside (MNXM1089017; biggM:M02683), C45H79N2O23*, charge 0, SMILES [*]C(=O)N[C@@H](CO[C@@H]1O[C@H](CO)[C@@H](O[C@@H]2O[C@H](CO)[C@H](O)[C@H](O[C@@H]3O[C@H](CO)[C@@H](O[C@@H]4O[C@H](CO)[C@H](O)[C@H](O)[C@H]4O)[C@H](O)[C@H]3NC(C)=O)[C@H]2O)[C@H](O)[C@H]1O)[C@H](O)/C=C/CCCCCCCCCCCCC
- UDP-N-acetyl-alpha-D-glucosamine (MNXM1104529; chebi:57705), C17H25N3O17P2, charge -2, SMILES CC(=O)N[C@H]1[C@@H](OP(=O)([O-])OP(=O)([O-])OC[C@H]2O[C@@H](N3C=CC(=O)NC3=O)[C@H](O)[C@@H]2O)O[C@H](CO)[C@@H](O)[C@@H]1O
- UDP (MNXM1102128; chebi:58223), C9H11N2O12P2, charge -3, SMILES O=C1C=CN([C@@H]2O[C@H](COP(=O)([O-])OP(=O)([O-])[O-])[C@@H](O)[C@H]2O)C(=O)N1
- NLc5Cer (MNXM1103418; biggM:acglcgal14acglcgalgluside_hs), C51H89N2O28*, charge 0, SMILES [*]C(=O)N[C@@H](CO[C@@H]1O[C@H](CO)[C@@H](O[C@@H]2O[C@H](CO)[C@H](O)[C@H](O[C@@H]3O[C@H](CO)[C@@H](O[C@@H]4O[C@H](CO)[C@H](O)[C@H](O[C@H]5O[C@H](CO)[C@H](O)[C@H](O)[C@H]5O)[C@H]4O)[C@H](O)[C@H]3NC(C)=O)[C@H]2O)[C@H](O)[C@H]1O)[C@H](O)/C=C/CCCCCCCCCCCCC

The same reaction in each source database:
- BiGG: H+ + UDP C9H11N2O12P2 + NLc5Cer = UDP-N-acetyl-D-glucosamine + Paragloboside

Names: N-Acetyllactosaminide Beta-1, 3-N-Acetylglucosaminyltransferase

Source identifiers: BiGG HMR_0889
MetaNetX MNXR158392
